Sketch of the relationship between IGF signalling, the PI3K pathway and androgen responses in the prostate
Specific changes in the expression of imprinted genes in prostate cancer—implications for cancer progression and epigenetic regulation. Teodora Ribarska, et al. Asian J Androl. 2012 May;14(3):436-450. PMC3720155, F2

A sketch of the relationship between IGF signalling, the PI3K pathway and androgen responses in the prostate. IGF, insulin-like growth factor.

Possible Homo sapiens genes, matched automatically to the figure's text: IGF1, IGF2, PTEN, INPP4B
